saikogenin F
Homo sapiens, Comparative Toxicogenomics Database, MeSH C439329

Interactions in context:
- saikogenin F inhibits the reaction [ABCB11 protein results in increased transport of Taurodeoxycholic Acid] (PMID 35101544)
